HXK1 (SGD:S000001949)
GO-CAM causal activity model. Organism: Saccharomyces cerevisiae S288C.

Annotated activities:
- HXK1 has hexokinase activity [direct assay: PMID 332086]
- HXK1 acts in D-glucose import across plasma membrane [genetic interaction: PMID 6300872]
- HXK1 acts in glycolytic process [direct assay: PMID 332086]
- HXK1 acts in fructose import across plasma membrane [genetic interaction: PMID 6300872]
- HXK1 acts in mannose metabolic process [direct assay: PMID 332086]
- HXK1 acts in glucose metabolic process [mutant phenotype: PMID 6300872]
- HXK1 acts in fructose metabolic process [mutant phenotype: PMID 6300872]
Other statements:
- HXK1 (located in cytoplasm) [direct assay: PMID 11254124]
- HXK1 (located in cytosol) [high throughput direct assay: PMID 14562095]
- HXK1 (located in mitochondrion) [direct assay: PMID 16962558]